Category: MAP kinase kinase kinase
Organism: Homo sapiens
Source: UniProt family, subfamily

Members (18):
- MAP3K1, MAP3K10, MAP3K11, MAP3K12, MAP3K13, MAP3K14, MAP3K15, MAP3K2, MAP3K20, MAP3K21, MAP3K3, MAP3K4, MAP3K5, MAP3K6, MAP3K7, MAP3K8, MAP3K9, TNNI3K